Relations between molecules in a Homo sapiens pathway from Biofactoid.
Pathway Commons derived these pairs by rule from the database's reactions. Any PMIDs belong to those reactions, and may not test the pair.

PSMD14 changes the state of MYC.

Genes (2): MYC, PSMD14

Pathway: POH1 facilitates pancreatic carcinogenesis through MYC-driven acinar-to-ductal metaplasia and is a potential therapeutic target.